Pathway figure: Apoptosis pathway(red, up-regulated)
Paper: Driver pattern identification over the gene co-expression of drug response in ovarian cancer by integrating high throughput genomics data. Xinguo Lu, et al. Sci Rep. 2017;7:16188. PMC5700962, Figure 11
Automatic matches of the figure's words to Homo sapiens gene names (unchecked): FADD, DAXX, TRADD, CAD, AIP, CASP2, BID, ATM, BAX, BAD, HRK, NGF

Caption: Apoptosis pathway(red, up-regulated). GADD45B, TNFSF10, LMNB2 are enriched in this pathway. TRAIL is a gene alias of TNFSF10, LMNB2 is a gene alias of the lamin.
